Organism: Homo sapiens

Regulation collected from pathway and interaction resources:
- GSK3B (Glycogen synthase kinase-3 beta) inhibits (majority of sources) or activates [this gene product] [BEL-Large-Corpus, BioGRID, Cui2007, HINT, HPRD, HPRD-phos, InnateDB, IntAct, KEGG, KEGG-MEDICUS, NCI-PID, NetworKIN, PhosphoNetworks, PhosphoPoint, PhosphoSite, REACH, RLIMS-P, SIGNOR, SPIKE, Sparser, Wang, iPTMnet, phosphoELM; PMID 15542598, 10090741, 12048243, 12387894, 14612456, 16365045, 16446437, 16519507, 16519508, 17045592, 17078951, 17512525, 18467332, 19014373, 19527721, 21985244, 31640277, 9546672, 9614189, 9735171, 9771888, 11181841, 11311121, 12226093, 12387897, 12435421, 1330687, 17287340, 18510355, 19413330, 19415658, 19562805, 19651622, 20068231, 7566346, 9199504, 9353289, 9565682, 9832145, 15073173, 15522877, 24165324, 11104762, 1181841, 12714590, 15302935, 17570479, 2387894, 7706316, 8999860, 10601262, 10737616, 14690523, 16420965, 16452634, 17047304, 18627032, 19616957, 20049527, 20308788, 20679343, 21215781, 21671254, 21865886, 22278060, 22690349, 23036273, 23333093, 24268883, 24646911, 24704314, 25192600, 25219467, 25352339, 25641096, 25815351, 27073700, 27078700, 27349344, 27857758, 27965573, 28379300, 28386764, 28734998, 28835279, 29191219, 29298849, 29381861, 29408874, 29570615, 29704550, 29725295, 30890929, 32019113, 32046944, 32714591, 33895139, 33967735, 9716264, 21443865, 16568235]
- CDK5 (Cyclin-dependent kinase 5) inhibits (majority of sources) or activates [this gene product] [CA1, Cui2007, HINT, HPRD, HPRD-phos, KEGG, KEGG-MEDICUS, PhosphoPoint, PhosphoSite, REACH, SIGNOR, SPIKE, Sparser, Wang, iPTMnet, phosphoELM; PMID 7592534, 8282104, 11943163, 12387894, 16262633, 16519508, 17045592, 17078951, 19527721, 9353289, 9614189, 9735171, 11104762, 11181841, 12226093, 12435421, 1330687, 17287340, 18510355, 19413330, 19415658, 19562805, 19651622, 20068231, 7566346, 9199504, 9546672, 9565682, 9771888, 9832145, 1181841, 11311121, 15302935, 2387894, 11086171, 12071639, 15843619, 16697218, 20508838, 21215781, 21671254, 21848865, 21945393, 22761989, 24268883, 24367683, 24646911, 26944284, 27641626, 28785087, 31065832, 31698798, 33809910, 34814918, 16568235]
- NUAK1 (NUAK family SNF1-like kinase 1) activates [this gene product] [PhosphoSite, REACH, SIGNOR, Sparser; PMID 10620503, 12484777, 14517247, 15190058, 15576491, 15652175, 15664690, 16257959, 16386371, 16464956, 16687396, 17045592, 17482548, 17971449, 18424437, 19659459, 20067632, 20159774, 20394726, 20466736, 20663882, 21367866, 21828286, 22033876, 23001711, 24033439, 24312574, 24618580, 24757378, 27720485, 33710538, 33829789, 33967735, 33980574, 34505007, 34870001, 34936879, 7706316, 8858002, 8999860, 9108484, 9735171, 9801171, 28711868, 30327473, 32701572]
- MAPK1 (Mitogen-activated protein kinase 1) activates (majority of sources) or inhibits [this gene product] [CA1, Cui2007, HPRD, HPRD-phos, KEGG, PhosphoPoint, PhosphoSite, REACH, SIGNOR, Sparser, Wang, iPTMnet, phosphoELM; PMID 7488031, 8166686, 11181841, 12226093, 12387894, 1330687, 18510355, 19413330, 19415658, 7566346, 9199504, 9565682, 9771888, 9832145, 10737616, 15302935, 12414518, 12765608, 12766916, 12801934, 15324364, 15542598, 15883264, 16115884, 16165272, 18055457, 18315566, 21731772, 24116116, 24301651, 25573097, 29298849, 29760653, 31065832, 31178717, 33952699, 33961674, 34480088, 34493616, 34536819, 34854540, 9716264, 28066266, 30884818, 9614189]
- DYRK1A (Dual specificity tyrosine-phosphorylation-regulated kinase 1A) inhibits [this gene product] [BioGRID, CA1, Cui2007, HINT, HPRD, PhosphoSite, REACH, RLIMS-P, SIGNOR, Sparser, Wang, iPTMnet, phosphoELM; PMID 11311121, 17906291, 10818091, 11034902, 11943712, 12226093, 12533609, 14761950, 16095576, 16478768, 18258852, 18922798, 21327254, 25355317, 26161867, 26692334, 27641626, 28814543, 29950669, 30556160, 32437347, 33730588, 34314701, 8930358, 16242644, 18696092, 19995442, 21156028, 21215781, 21573099, 21843906, 24021800, 24312003, 25730262, 27483355, 28386764, 28775333, 28779511, 28807816, 30332805, 32029743]
- FYN (Tyrosine-protein kinase Fyn) inhibits [this gene product] [BioGRID, DOMINO, HINT, HPRD, IntAct, LMPID, Lit-BM-17, PhosphoPoint, PhosphoSite, REACH, RLIMS-P, SIGNOR, Sparser, iPTMnet; PMID 28526038, 31201283, 11826099, 15356202, 16115884, 21269457, 21692989, 25156556, 31698056, 38218365, 9763511, 16014719, 14999081, 28251926, 20110615, 20609109, 20812151, 21741124, 21794954, 22121920, 22482453, 22783199, 24646911, 24860422, 25963821, 27693185, 28033507, 29036830, 30800052, 31524157, 32116515, 32231518, 32456185, 32665013, 32751526, 33363455, 33488497, 34239348]
- MARK1 (Serine/threonine-protein kinase MARK1) inhibits [this gene product] [BioGRID, HINT, HPRD, Lit-BM-17, PhosphoPoint, PhosphoSite, REACH, SIGNOR, SPIKE, Sparser, dbPTM, iPTMnet, phosphoELM; PMID 8631898, 10090741, 21985311, 23666762, 9614189, 10737616, 12387894, 12435421, 7706316, 7931292, 8999860, 9735171, 9771888, 9832145, 16606369, 18949077, 20706749, 25918155, 26858248, 30734106, 33649324, 33895139, 34517222, 34560101, 8318230, 11172803, 21215781, 21776376, 24533944, 26834532, 27875990, 28222093, 32443670, 15822905, 16443603, 19413330, 19451179]
- PRKACA (cAMP-dependent protein kinase catalytic subunit alpha) inhibits (majority of sources) or activates [this gene product] [CA1, Cui2007, HINT, HPRD, HPRD-phos, PhosphoPoint, PhosphoSite, REACH, SIGNOR, Wang, iPTMnet, phosphoELM; PMID 1730702, 6412713, 10090741, 10840038, 12435421, 17045592, 19014373, 21127069, 23962722, 9546672, 9771888, 11104762, 11181841, 12226093, 12387894, 17287340, 19413330, 19562805, 19651622, 20068231, 7566346, 9199504, 9353289, 9565682, 9735171, 9832145, 10737616, 11311121, 2387894, 7706316, 8999860, 9614189, 16000144, 16923168, 8163474, 21215781, 26840030]
- MAPK12 (Mitogen-activated protein kinase 12) inhibits (majority of sources) or activates [this gene product] [HPRD, HPRD-phos, NCI-PID, PhosphoPoint, PhosphoSite, SIGNOR, Sparser, Wang, iPTMnet, phosphoELM; PMID 11104762, 11181841, 12226093, 12387894, 12435421, 1330687, 17078951, 17287340, 18510355, 19413330, 19415658, 19562805, 19651622, 20068231, 7566346, 9199504, 9353289, 9546672, 9565682, 9735171, 9771888, 9832145, 15302935, 30408169, 30618585, 33013322, 9202310]
- MAPK8 (Mitogen-activated protein kinase 8) activates [this gene product] [Cui2007, HINT, HPRD, PhosphoSite, Wang, iPTMnet, phosphoELM; PMID 15228592, 9199504, 12614922, 15136685, 15312816, 15994305, 17270732, 17314187, 17761554, 28758999, 33557920, 33762974, 33842885, 34342183, 34385305, 34875213, 34928318, 8506352]
- PKN1 (Serine/threonine-protein kinase N1) inhibits [this gene product] [HPRD, HPRD-phos, PhosphoPoint, PhosphoSite, REACH, SIGNOR, Sparser, iPTMnet, phosphoELM; PMID 11104762, 11181841, 12226093, 12387894, 12435421, 19413330, 19562805, 9199504, 9546672, 9565682, 9771888, 9832145, 12714590, 8999860, 9614189, 19857203]
- APP (Amyloid-beta precursor protein) acts on [this gene product] [HINT, IntAct, REACH, Sparser; PMID 11943163, 16446437, 32814053, 18978948, 19520166, 19781645, 23020770, 23430246, 24188406, 26118757, 27023670, 28750690, 28790888, 30123109, 32046944]
- MARK2 (Serine/threonine-protein kinase MARK2) inhibits [this gene product] [BioGRID, HPRD, IntAct, Lit-BM-17, NCI-PID, PhosphoSite, REACH, SIGNOR, SPIKE, Sparser, Wang, iPTMnet, phosphoELM; PMID 23001711, 23666762, 24251416, 17573348, 20067632, 21629754, 22952452, 24860424, 28066266, 30287790, 7706316, 10090741, 9108484]
- CAMK2A (Calcium/calmodulin-dependent protein kinase type II subunit alpha) inhibits (majority of sources) or activates [this gene product] [HINT, HPRD, KEGG, PhosphoPoint, PhosphoSite, SIGNOR, Wang, iPTMnet, phosphoELM; PMID 17045592, 17512525, 10090741, 10737616, 12387894, 12435421, 7706316, 8999860, 9735171, 9771888, 9832145, 15621017]
- GSK3A (Glycogen synthase kinase-3 alpha) inhibits [this gene product] [BioGRID, CA1, Cui2007, HINT, HPRD, PhosphoPoint, PhosphoSite, REACH, SIGNOR, Sparser, Wang, iPTMnet, phosphoELM; PMID 7931292, 11007782, 8228990, 8799840, 9689133, 16446437, 17045592, 7706316, 18627032, 33339170, 9771888, 7566348]
- ABL1 (Tyrosine-protein kinase ABL1) acts on [this gene product] [HINT, HPRD, HPRD-phos, PhosphoPoint, PhosphoSite, REACH, SPIKE, Sparser, iPTMnet; PMID 16014719, 18070606, 19363261, 19604333, 19700222, 21368377, 21769920, 22673542, 29103051, 32341125, 20841568]
- PDPK1 (3-phosphoinositide-dependent protein kinase 1) acts on [this gene product] [dbPTM; PMID 14761950, 15822905, 16443603, 16923168, 17287340, 18220336, 18599021, 19413330, 19451179, 19690332, 21327254]
- PHKG1 (Phosphorylase b kinase gamma catalytic chain, skeletal muscle/heart isoform) inhibits [this gene product] [HPRD, HPRD-phos, PhosphoPoint, PhosphoSite, SIGNOR, iPTMnet, phosphoELM; PMID 19651622, 20068231, 8999860, 10090741, 10737616, 12387894, 7706316, 9735171, 9771888, 9832145, 11104762]
- PRKCD (Protein kinase C delta type) acts on [this gene product] [HPRD, PhosphoPoint, PhosphoSite, iPTMnet, phosphoELM; PMID 10090741, 10737616, 12387894, 12435421, 7706316, 8999860, 9735171, 9771888, 9832145]
- LRRK2 (Leucine-rich repeat serine/threonine-protein kinase 2) inhibits [this gene product] [BioGRID, HINT, IntAct, PhosphoSite, REACH, SIGNOR, Sparser, iPTMnet; PMID 24113872, 22303461, 26268594, 22924508, 24165324, 25977830, 26123245, 28443359]
- PHKG2 (Phosphorylase b kinase gamma catalytic chain, liver/testis isoform) acts on [this gene product] [HPRD, PhosphoPoint, PhosphoSite, phosphoELM; PMID 10090741, 11104762, 12387894, 7706316, 8999860, 9735171, 9771888, 9832145]
- RPS6KA3 (Ribosomal protein S6 kinase alpha-3) acts on [this gene product] [HPRD, NetworKIN, PhosphoPoint, PhosphoSite, iPTMnet, phosphoELM; PMID 11181841, 11311121, 12387894, 9353289, 9546672, 9832145, 17570479, 2387894]
- SYK (Tyrosine-protein kinase SYK) inhibits [this gene product] [PhosphoSite, REACH, SIGNOR, Sparser, iPTMnet; PMID 18070606, 20110615, 22482453, 28877763, 30364309, 30538427, 33488497]
- TTBK1 (Tau-tubulin kinase 1) inhibits [this gene product] [HPRD, PhosphoSite, REACH, SIGNOR, Sparser, dbPTM, iPTMnet, phosphoELM; PMID 16923168, 24808823, 32019603, 32255788, 16443603, 19413330, 19451179]
- YWHAZ (14-3-3 protein zeta/delta) acts on [this gene product] [BioGRID, DOMINO, HINT, HPRD, IntAct, Lit-BM-17, REACH, SPIKE; PMID 19138662, 19647741, 10840038, 17317006, 23962087, 15650334, 24367683]
- PPP2CA (Serine/threonine-protein phosphatase 2A catalytic subunit alpha isoform) acts on [this gene product] [DEPOD, HINT, HPRD, HPRD-phos; PMID 10464280, 12435421, 1330687, 16262633, 8982166, 7616230]
- PPP2CB (Serine/threonine-protein phosphatase 2A catalytic subunit beta isoform) acts on [this gene product] [DEPOD, HINT, HPRD, HPRD-phos; PMID 10464280, 12435421, 1330687, 16262633, 8982166, 7616230]
- APOE (Apolipoprotein E) activates [this gene product] [BioGRID, HINT, HPRD, HPRD-phos, SIGNOR, Wang; PMID 7566652, 8620924, 26402096, 9512010, 9147408]
- CDK1 (Cyclin-dependent kinase 1) acts on [this gene product] [BioGRID, HINT, HPRD, NetworKIN, PhosphoPoint, PhosphoSite, REACH, Sparser, iPTMnet, phosphoELM; PMID 1323485, 9614189, 17570479, 11086171, 22464332]
- CSNK1D (Casein kinase I isoform delta) inhibits [this gene product] [HINT, HPRD, NetworKIN, PhosphoSite, SIGNOR, iPTMnet, phosphoELM; PMID 14761950, 16618118, 17101137, 19014373, 17570479]
- PIN1 (Peptidyl-prolyl cis-trans isomerase NIMA-interacting 1) activates [this gene product] [BioGRID, ELM, HINT, HPRD, LMPID, SPIKE; PMID 10391244, 11313338, 22235112, 11090625, 16713569]
- PPP5C (Serine/threonine-protein phosphatase 5) inhibits [this gene product] [BioGRID, CA1, Cui2007, DEPOD, HINT, HPRD, HPRD-phos, Wang; PMID 15546861, 14690518, 12435421, 16262633, 1330687]
- SGK1 (Serine/threonine-protein kinase Sgk1) inhibits [this gene product] [HINT, HPRD, NetworKIN, PhosphoSite, REACH, RLIMS-P, SIGNOR, Sparser, dbPTM, iPTMnet, phosphoELM; PMID 15650334, 16982696, 17512525, 17570479, 31548435]
- SNCA (Alpha-synuclein) acts on [this gene product] [BioGRID, HINT, HPRD, IntAct, SPIKE; PMID 15904919, 17408955, 32291284, 10464279, 21985244]
- SRC (Proto-oncogene tyrosine-protein kinase Src) acts on [this gene product] [DOMINO, HINT, Lit-BM-17, PhosphoSite, REACH, Sparser, iPTMnet; PMID 16115884, 9763511, 17047312, 20609109, 22482453]
- BRSK1 (Serine/threonine-protein kinase BRSK1) inhibits [this gene product] [NCI-PID, REACH, Sparser, Wang, iPTMnet; PMID 15705853, 17482548, 23583109, 27768972]
- BRSK2 (Serine/threonine-protein kinase BRSK2) inhibits [this gene product] [NCI-PID, REACH, Sparser, Wang, iPTMnet; PMID 15705853, 17482548, 23583109, 27768972]
- CASP3 (Caspase-3) activates [this gene product] [BioGRID, HINT, HPRD, KEGG; PMID 16606369, 22535953, 12888622, 11162250]
- CHEK2 (Serine/threonine-protein kinase Chk2) inhibits [this gene product] [HPRD, PhosphoSite, REACH, SIGNOR, Sparser, iPTMnet, phosphoELM; PMID 20159774, 20466736, 21215781, 23550703]
- HDAC6 (Protein deacetylase HDAC6) acts on [this gene product] [HINT, REACH; PMID 18636984, 23962722, 33139698, 33237772]
- MAPK13 (Mitogen-activated protein kinase 13) inhibits (majority of sources) or activates [this gene product] [HINT, HPRD, NCI-PID, NetworKIN, PhosphoSite, SIGNOR, Wang, iPTMnet, phosphoELM; PMID 15632108, 9199504, 17570479, 9202310]
- MAPK3 (Mitogen-activated protein kinase 3) inhibits (majority of sources) or activates [this gene product] [HINT, HPRD, PhosphoSite, SIGNOR, Wang, iPTMnet, phosphoELM; PMID 10090741, 9614189, 19046355, 34588692]
- MARK4 (MAP/microtubule affinity-regulating kinase 4) inhibits [this gene product] [BioGRID, HINT, HPRD, Lit-BM-17, PhosphoPoint, REACH, SIGNOR, Sparser; PMID 27708431, 14594945, 23666762, 21204788]
- CDK2 (Cyclin-dependent kinase 2) acts on [this gene product] [HINT, HPRD, NetworKIN, PhosphoSite, phosphoELM; PMID 19014373, 35760815, 17570479]
- CDK5+CDK5R1 complex inhibits [this gene product] [SIGNOR; PMID 12226093, 12387894, 21215781]
- PPP3CA (Protein phosphatase 3 catalytic subunit alpha) inhibits [this gene product] [DEPOD, Wang; PMID 15959850, 16262633, 9660947]
- PPP3CB (Serine/threonine-protein phosphatase 2B catalytic subunit beta isoform) acts on [this gene product] [DEPOD; PMID 15959850, 16262633, 9660947]
- PPP3CC (Serine/threonine-protein phosphatase 2B catalytic subunit gamma isoform) acts on [this gene product] [DEPOD; PMID 15959850, 16262633, 9660947]
- PPP3R1 (Calcineurin subunit B type 1) inhibits [this gene product] [CA1; PMID 12064514, 2987415, 8720139]
- PRKAA1 (5'-AMP-activated protein kinase catalytic subunit alpha-1) inhibits [this gene product] [HPRD, PhosphoSite, REACH, SIGNOR, Sparser, iPTMnet, phosphoELM; PMID 23583109, 28410655, 10090741]
- PRKCA (Protein kinase C alpha type) inhibits [this gene product] [HPRD, NetworKIN, PhosphoSite, SIGNOR, iPTMnet, phosphoELM; PMID 17570479, 10090741, 7706316]
- PRKCG (Protein kinase C gamma type) inhibits [this gene product] [HPRD, PhosphoSite, REACH, SIGNOR, iPTMnet, phosphoELM; PMID 28760828, 31441725, 10090741]
- PTPA (Serine/threonine-protein phosphatase 2A activator) activates [this gene product] [Cui2007, HINT, Wang; PMID 12435421, 14612456, 22235112]
- SRPK2 (SRSF protein kinase 2) acts on [this gene product] [HINT, PhosphoSite, REACH; PMID 23197718, 28826672, 30373880]
- ABL2 (Tyrosine-protein kinase ABL2) acts on [this gene product] [HPRD, PhosphoSite, iPTMnet; PMID 19542604, 20110615]
- CALM1 (Calmodulin-1) acts on [this gene product] [BioGRID, HPRD, REACH; PMID 2123288, 12464279]
- CAPN1 (Calpain-1 catalytic subunit) inhibits [this gene product] [CA1, Cui2007, SIGNOR, Wang; PMID 1730702, 25969760]
- CAPN2 (Calpain-2 catalytic subunit) inhibits [this gene product] [BioGRID, SIGNOR; PMID 14993287, 25969760]
- CHEK1 (Serine/threonine-protein kinase Chk1) acts on [this gene product] [HPRD, PhosphoSite, REACH, Sparser, iPTMnet, phosphoELM; PMID 20159774, 23550703]
- EIF2AK2 (Interferon-induced, double-stranded RNA-activated protein kinase) activates [this gene product] [HPRD, PhosphoSite, SIGNOR, iPTMnet, phosphoELM; PMID 17725643, 32716602]
- MAPK11 (Mitogen-activated protein kinase 11) inhibits [this gene product] [HINT, SIGNOR, iPTMnet; PMID 15632108, 9199504]
- MAPK9 (Mitogen-activated protein kinase 9) acts on [this gene product] [HINT, HPRD, PhosphoSite, iPTMnet, phosphoELM; PMID 15228592, 17906291]
- PPP1CA (Serine/threonine-protein phosphatase PP1-alpha catalytic subunit) acts on [this gene product] [BioGRID, DEPOD, HINT; PMID 21489990, 16262633]
- PRKCB (Protein kinase C beta type) inhibits [this gene product] [BioGRID, HPRD, PhosphoSite, SIGNOR, iPTMnet, phosphoELM; PMID 11104762, 10090741]
- RPS6KB1 (Ribosomal protein S6 kinase beta-1) acts on [this gene product] [HINT, HPRD, PhosphoPoint, PhosphoSite, SPIKE, iPTMnet, phosphoELM; PMID 16364302, 17512525]
- ALK (ALK tyrosine kinase receptor) activates [this gene product] [REACH, SIGNOR; PMID 33452442]
- ALPL (Alkaline phosphatase, tissue-nonspecific isozyme) inhibits [this gene product] [SIGNOR; PMID 24646911]
- CAPN3 (Calpain-3) inhibits [this gene product] [SIGNOR; PMID 25969760]
- CASP7 (Caspase-7) activates [this gene product] [HPRD, KEGG; PMID 12888622]
- CSNK1G1 (Casein kinase I isoform gamma-1) activates [this gene product] [CA1, Cui2007, Wang; PMID 6412713]
- MAPK14 (Mitogen-activated protein kinase 14) activates [this gene product] [SIGNOR, iPTMnet; PMID 20626350]
- MARCHF7 (E3 ubiquitin-protein ligase MARCHF7) inhibits [this gene product] [Lit-BM-17, SIGNOR; PMID 24905733]
- PINK1 (Serine/threonine-protein kinase PINK1, mitochondrial) inhibits [this gene product] [SIGNOR; PMID 35059394]
- PPP1CB (Serine/threonine-protein phosphatase PP1-beta catalytic subunit) acts on [this gene product] [DEPOD; PMID 16262633]
- PPP1CC (Serine/threonine-protein phosphatase PP1-gamma catalytic subunit) acts on [this gene product] [DEPOD; PMID 16262633]
- PPP2R1A (Serine/threonine-protein phosphatase 2A 65 kDa regulatory subunit A alpha isoform) inhibits [this gene product] [SIGNOR; PMID 15525651]
- PPP2R5A (Serine/threonine-protein phosphatase 2A 56 kDa regulatory subunit alpha isoform) acts on [this gene product] [HPRD, HPRD-phos; PMID 12435421]
- PRKAA1+PRKAA2+PRKAB1+PRKAB2+PRKAG1+PRKAG2+PRKAG3 complex inhibits [this gene product] [SIGNOR; PMID 21204788]
- PRKCE (Protein kinase C epsilon type) inhibits [this gene product] [HPRD, PhosphoSite, SIGNOR, iPTMnet, phosphoELM; PMID 10090741]
- PRKCI (Protein kinase C iota type) inhibits [this gene product] [HPRD, PhosphoSite, SIGNOR, iPTMnet, phosphoELM; PMID 10090741]
- PRKCZ (Protein kinase C zeta type) inhibits [this gene product] [HPRD, PhosphoSite, SIGNOR, iPTMnet, phosphoELM; PMID 10090741]
- PTEN (Phosphatidylinositol 3,4,5-trisphosphate 3-phosphatase and dual-specificity protein phosphatase PTEN) activates [this gene product] [SIGNOR; PMID 27221467]
- TTK (Dual specificity protein kinase TTK) activates [this gene product] [SIGNOR; PMID 11257498]
- UBE4B (Ubiquitin conjugation factor E4 B) inhibits [this gene product] [SIGNOR; PMID 34078905]
- Signalling regulators without a cited paper, each activates [this gene product]: CAMK2B [Cui2007, Wang]; CAMK2D, CAMK2G, TGM1 [Wang]; CDK5R1 [KEGG, Wang]
- Signalling regulators without a cited paper, each acts on [this gene product]: CDK10, CDK11B, CDK12, CDK13, CDK16, CDK17, CDK18, CDK19, CDK20, CDK3, CDK4, CDK6, CDK7, CDK8, CDK9, PRKX, PRKY [HPRD, PhosphoSite, phosphoELM]; DYRK2 [HPRD, PhosphoSite, iPTMnet, phosphoELM]; MAPK10, RPS6KA5, SIK1 [iPTMnet]; TBK1 [PhosphoSite]
- Signalling regulators without a cited paper, each inhibits [this gene product]: PPP2R5D [Wang]
- AR (Androgen receptor) induces transcription of [this gene product] [NTNU.Curated; PMID 17698582]
- TFAP2A (Transcription factor AP-2-alpha) induces transcription of [this gene product] [NTNU.Curated, RegNetwork, TRED, DoRothEA confidence D; PMID 10987820]
- hsa-miR-181c targets the mRNA of [this gene product] [miRTarBase; PMID 32891070]
- hsa-miR-34c-5p targets the mRNA of [this gene product] [miRTarBase; PMID 23423488]
- hsa-miR-362-3p targets the mRNA of [this gene product] [miRTarBase; PMID 31496800]
- hsa-miR-483-5p targets the mRNA of [this gene product] [miRTarBase; PMID 33915734]
- hsa-miR-6507-3p targets the mRNA of [this gene product] [miRTarBase; PMID 31496800]
- hsa-miR-766-3p targets the mRNA of [this gene product] [miRTarBase; PMID 31496800]
- Small molecules without a cited paper, each acts on [this gene product]: 123631, 30323, 31703, 42890 [CancerDrugsDB]
- Phosphorylation at Tyr18 by FYN [PhosphoSite, REACH, RLIMS-P, SIGNOR, Sparser; PMID 14999081, 20110615, 20609109, 20812151, 21741124, 21794954, 22121920, 22482453, 22783199, 24646911, 24860422, 25963821, 27693185, 28033507, 28526038, 29036830, 30800052, 31524157, 31698056, 32116515, 32231518, 32456185, 32665013, 32751526, 33363455, 33488497, 34239348]; SYK [PhosphoSite, REACH, SIGNOR, Sparser; PMID 18070606, 22482453, 28877763, 30364309, 30538427, 33488497]; SRC [PhosphoSite, REACH, Sparser; PMID 17047312, 20609109, 22482453]
- Phosphorylation at Thr30 by TBK1 [PhosphoSite]
- Phosphorylation at Thr39 by CSNK2A1 [PhosphoSite]
- Phosphorylation at Ser46 by GSK3B [HPRD, KEA, PhosphoSite; PMID 12387897, 18510355, 9832145]; PDPK1 [dbPTM]; MAPK1 [HPRD, PhosphoSite]; MAPK3 [HPRD, PhosphoSite]
- Phosphorylation at Thr50 by GSK3B [HPRD, KEA, PhosphoSite, REACH; PMID 12387894, 18510355, 32046944]; PDPK1 [dbPTM]; MAPK1 [HPRD, PhosphoSite]; MAPK3 [HPRD, PhosphoSite]
- Phosphorylation at Thr95 by CDK1 [HPRD, KEA; PMID 9614189]
- Phosphorylation at Thr117 by MAPK1 [KEA; PMID 10737616, 9832145]
- Phosphorylation at Thr123 by GSK3B [HPRD, KEA; PMID 11181841, 18510355, 7566346, 9199504, 9771888, 9832145]; MAPK12 [HPRD, KEA; PMID 11181841, 18510355, 7566346, 9199504, 9771888, 9832145]; MAPK1 [HPRD, KEA; PMID 11181841, 18510355, 7566346, 9199504, 9771888, 9832145]
- Phosphorylation at Ser126 by GSK3B [KEA; PMID 12387894, 9771888]
- Phosphorylation at Ser137 by GSK3B [KEA; PMID 11181841, 12387894, 9771888]; PRKACA [KEA; PMID 11181841, 12387894, 9771888]
- Dephosphorylation at Ser140 by PPP5C [HPRD; PMID 12435421]; PPP2R5A [HPRD; PMID 12435421]
- Phosphorylation at Ser140 by GSK3B [HPRD, KEA; PMID 12387894, 7566346, 9771888, 9832145]; PRKACA [HPRD, KEA; PMID 12387894, 7566346, 9771888, 9832145]
- Dephosphorylation at Ser141 by PPP5C [HPRD; PMID 12435421]; PPP2R5A [HPRD; PMID 12435421]
- Phosphorylation at Ser141 by GSK3B [HPRD, KEA; PMID 12387894, 19413330, 7566346, 9565682, 9771888]; PRKACA [HPRD, KEA; PMID 12387894, 19413330, 7566346, 9565682, 9771888]
- Dephosphorylation at Ser144 by PPP2CB [HPRD; PMID 12435421, 1330687]; PPP5C [HPRD; PMID 12435421, 1330687]; PPP2CA [HPRD; PMID 12435421, 1330687]
- Phosphorylation at Ser144 by GSK3B [HPRD, KEA; PMID 12226093, 12387894, 1330687, 19413330, 19415658, 7566346, 9199504, 9565682, 9771888, 9832145, 15302935]; CDK5 [HPRD, KEA; PMID 12226093, 12387894, 1330687, 19413330, 19415658, 7566346, 9199504, 9565682, 9771888, 9832145, 15302935]; MAPK12 [HPRD, KEA; PMID 12226093, 12387894, 1330687, 19413330, 19415658, 7566346, 9199504, 9565682, 9771888, 9832145, 15302935]; MAPK1 [HPRD, KEA; PMID 12226093, 12387894, 1330687, 19413330, 19415658, 7566346, 9199504, 9565682, 9771888, 9832145, 15302935]
- Phosphorylation at Thr147 by GSK3B [HPRD, KEA; PMID 11181841, 12226093, 12387894, 12435421, 19413330, 19562805, 9199504, 9546672, 9565682, 9771888, 9832145]; CDK5 [HPRD, KEA; PMID 11181841, 12226093, 12387894, 12435421, 19413330, 19562805, 9199504, 9546672, 9565682, 9771888, 9832145]; MAPK12 [HPRD, KEA; PMID 11181841, 12226093, 12387894, 12435421, 19413330, 19562805, 9199504, 9546672, 9565682, 9771888, 9832145]; PRKACA [HPRD, KEA; PMID 11181841, 12226093, 12387894, 12435421, 19413330, 19562805, 9199504, 9546672, 9565682, 9771888, 9832145]; PKN1 [HPRD, KEA; PMID 11181841, 12226093, 12387894, 12435421, 19413330, 19562805, 9199504, 9546672, 9565682, 9771888, 9832145]
- Phosphorylation at Thr149 by LRRK2 [PhosphoSite]
- Phosphorylation at Ser150 by GSK3B [HPRD, KEA; PMID 11311121, 19562805]
- Phosphorylation at Thr153 by CDK1 [KEA, PhosphoSite; PMID 9614189]; GSK3B [PhosphoSite]; CDK5 [PhosphoSite]; MAPK1 [PhosphoSite]; MAPK3 [PhosphoSite]; LRRK2 [PhosphoSite]
- Phosphorylation at Thr154 by GSK3B [KEA; PMID 11181841, 11311121, 12387894, 2387894, 9353289, 9546672, 9832145]; CDK5 [KEA; PMID 11181841, 11311121, 12387894, 2387894, 9353289, 9546672, 9832145]; PRKACA [KEA; PMID 11181841, 11311121, 12387894, 2387894, 9353289, 9546672, 9832145]; RPS6KA3 [KEA; PMID 11181841, 11311121, 12387894, 2387894, 9353289, 9546672, 9832145]
- Phosphorylation at Ser156 by CDK5 [HPRD, KEA; PMID 11104762, 12387894, 12435421, 9546672, 9832145, 9614189]; PRKACA [HPRD, KEA, PhosphoSite; PMID 11104762, 12387894, 12435421, 9546672, 9832145, 9614189]; PKN1 [HPRD, KEA; PMID 11104762, 12387894, 12435421, 9546672, 9832145, 9614189]
- Phosphorylation at Thr159 by GSK3B [KEA; PMID 11181841, 12387894, 2387894, 7566346, 9832145]; CDK5 [KEA; PMID 11181841, 12387894, 2387894, 7566346, 9832145]
- Phosphorylation at Thr169 by LRRK2 [PhosphoSite]
- Phosphorylation at Thr173 by GSK3B [HPRD, KEA; PMID 12387894, 17287340, 19651622, 20068231, 7566346, 9199504, 9353289, 9565682, 9735171, 9771888, 9832145]; CDK5 [HPRD, KEA; PMID 12387894, 17287340, 19651622, 20068231, 7566346, 9199504, 9353289, 9565682, 9735171, 9771888, 9832145]; MAPK12 [HPRD, KEA; PMID 12387894, 17287340, 19651622, 20068231, 7566346, 9199504, 9353289, 9565682, 9735171, 9771888, 9832145]; PRKACA [HPRD, KEA; PMID 12387894, 17287340, 19651622, 20068231, 7566346, 9199504, 9353289, 9565682, 9735171, 9771888, 9832145]
- Phosphorylation at Thr175 by MAPK1 [KEA, PhosphoSite; PMID 10737616, 9832145]; GSK3B [PhosphoSite]; MAPK3 [PhosphoSite]
- Phosphorylation at Ser177 by CDK5 [HPRD, KEA; PMID 12387894, 17287340, 19651622, 20068231, 7566346, 9565682, 9771888, 9832145]
- Phosphorylation at Ser179 by PHKG1 [HPRD, KEA; PMID 19651622, 20068231, 8999860]; PHKG2 [KEA; PMID 8999860]
- Phosphorylation at Thr181 by GSK3B [HPRD, KEA, PhosphoSite; PMID 11181841, 18510355, 7566346, 9199504, 9771888, 9832145, 12387894, 17078951]; CDK5 [HPRD, KEA, PhosphoSite; PMID 11181841, 18510355, 7566346, 9199504, 9771888, 9832145, 17078951]; MAPK12 [HPRD, KEA; PMID 11181841, 18510355, 7566346, 9199504, 9771888, 9832145]; MAPK1 [PhosphoSite]; MAPK3 [PhosphoSite]; DYRK1A [PhosphoSite]; LRRK2 [PhosphoSite]; MAPK9 [PhosphoSite]; MAPK8 [PhosphoSite]
- Phosphorylation at Ser184 by GSK3B [KEA; PMID 12387894, 9771888]
- Phosphorylation at Ser191 by MAPK1 [PhosphoSite]; TBK1 [PhosphoSite]
- Phosphorylation at Ser195 by GSK3B [KEA, PhosphoSite; PMID 11181841, 12387894, 9771888]; PRKACA [KEA, PhosphoSite; PMID 11181841, 12387894, 9771888]
- Phosphorylation at Tyr197 by TTBK1 [PhosphoSite]; ABL2 [PhosphoSite]
- Dephosphorylation at Ser198 by PPP2CB [DEPOD; PMID 10464280, 12435421, 1330687, 16262633, 8982166]; PPP2CA [DEPOD; PMID 10464280, 12435421, 1330687, 16262633, 8982166]; PPP5C [DEPOD, HPRD; PMID 12435421, 16262633]; PPP2R5A [HPRD; PMID 12435421]
- Phosphorylation at Ser198 by GSK3B [HPRD, KEA; PMID 12387894, 7566346, 9771888, 9832145]; PRKACA [HPRD, KEA, PhosphoSite; PMID 12387894, 7566346, 9771888, 9832145]; TTBK1 [PhosphoSite]; TBK1 [PhosphoSite]
- Dephosphorylation at Ser199 by PPP2CB [DEPOD; PMID 10464280, 12435421, 1330687, 16262633, 8982166]; PPP2CA [DEPOD; PMID 10464280, 12435421, 1330687, 16262633, 8982166]; PPP3CA [DEPOD; PMID 15959850, 16262633, 9660947]; PPP3CB [DEPOD; PMID 15959850, 16262633, 9660947]; PPP3CC [DEPOD; PMID 15959850, 16262633, 9660947]; PPP5C [DEPOD, HPRD; PMID 12435421, 16262633]; PPP2R5A [HPRD; PMID 12435421]; PPP1CA [DEPOD; PMID 16262633]; PPP1CB [DEPOD; PMID 16262633]; PPP1CC [DEPOD; PMID 16262633]
- Phosphorylation at Ser199 by GSK3B [HPRD, KEA, PhosphoSite; PMID 12387894, 17078951, 19413330, 7566346, 9565682, 9771888, 12387897, 9832145]; CDK5 [HPRD, KEA, PhosphoSite; PMID 12387894, 17078951, 19413330, 7566346, 9565682, 9771888]; TTBK1 [PhosphoSite]; MAPK1 [PhosphoSite]; PRKACA [PhosphoSite]; MAPK3 [PhosphoSite]; DYRK1A [PhosphoSite]
- Phosphorylation at Ser200 by GSK3B [KEA; PMID 11104762, 12714590]; PKN1 [HPRD, KEA; PMID 11104762, 12714590]
- Dephosphorylation at Ser202 by PPP2CB [DEPOD, HPRD; PMID 10464280, 12435421, 1330687, 16262633, 8982166]; PPP2CA [DEPOD, HPRD; PMID 10464280, 12435421, 1330687, 16262633, 8982166]; PPP5C [DEPOD, HPRD; PMID 12435421, 16262633, 1330687]; PPP3CA [DEPOD; PMID 15959850, 16262633, 9660947]; PPP3CB [DEPOD; PMID 15959850, 16262633, 9660947]; PPP3CC [DEPOD; PMID 15959850, 16262633, 9660947]; PPP1CA [DEPOD; PMID 16262633]; PPP1CB [DEPOD; PMID 16262633]; PPP1CC [DEPOD; PMID 16262633]
- Phosphorylation at Ser202 by GSK3B [HPRD, KEA, PhosphoSite; PMID 12226093, 12387894, 1330687, 19413330, 19415658, 7566346, 9199504, 9565682, 9771888, 9832145, 15302935, 17078951]; CDK5 [HPRD, KEA, PhosphoSite; PMID 12226093, 12387894, 1330687, 19413330, 19415658, 7566346, 9199504, 9565682, 9771888, 9832145, 15302935]; MAPK12 [HPRD, KEA; PMID 12226093, 12387894, 1330687, 19413330, 19415658, 7566346, 9199504, 9565682, 9771888, 9832145, 15302935]; MAPK1 [HPRD, KEA, PhosphoSite; PMID 12226093, 12387894, 1330687, 19413330, 19415658, 7566346, 9199504, 9565682, 9771888, 9832145, 15302935]; TTBK1 [PhosphoSite]; CSNK1D [PhosphoSite]; PRKACA [PhosphoSite]; MAPK3 [PhosphoSite]; DYRK1A [PhosphoSite]; CDK1 [PhosphoSite]; CDK2 [PhosphoSite]; MAPK9 [PhosphoSite]; MAPK8 [PhosphoSite]
- Phosphorylation at Ser204 by GSK3B [KEA; PMID 10090741, 12387894, 7706316, 8999860, 9735171, 9771888, 9832145]; MARK1 [KEA; PMID 10090741, 12387894, 7706316, 8999860, 9735171, 9771888, 9832145]; CAMK2A [KEA; PMID 10090741, 12387894, 7706316, 8999860, 9735171, 9771888, 9832145]; PHKG1 [KEA; PMID 10090741, 12387894, 7706316, 8999860, 9735171, 9771888, 9832145]; PRKACA [KEA; PMID 10090741, 12387894, 7706316, 8999860, 9735171, 9771888, 9832145]; PHKG2 [KEA; PMID 10090741, 12387894, 7706316, 8999860, 9735171, 9771888, 9832145]; PRKCD [KEA; PMID 10090741, 12387894, 7706316, 8999860, 9735171, 9771888, 9832145]
- Dephosphorylation at Thr205 by PPP2CB [DEPOD; PMID 10464280, 12435421, 1330687, 16262633, 8982166]; PPP2CA [DEPOD; PMID 10464280, 12435421, 1330687, 16262633, 8982166]; PPP3CA [DEPOD; PMID 15959850, 16262633, 9660947]; PPP3CB [DEPOD; PMID 15959850, 16262633, 9660947]; PPP3CC [DEPOD; PMID 15959850, 16262633, 9660947]; PPP5C [DEPOD; PMID 12435421, 16262633]; PPP1CA [DEPOD; PMID 16262633]; PPP1CB [DEPOD; PMID 16262633]; PPP1CC [DEPOD; PMID 16262633]
- Phosphorylation at Thr205 by GSK3B [HPRD, KEA, PhosphoSite; PMID 11181841, 12226093, 17078951, 19413330, 19562805, 9199504, 9565682, 9771888, 12387894, 12435421, 9546672, 9832145]; CDK5 [HPRD, KEA, PhosphoSite; PMID 11181841, 12226093, 17078951, 19413330, 19562805, 9199504, 9565682, 9771888, 12387894, 12435421, 9546672, 9832145]; MAPK12 [HPRD, KEA; PMID 11181841, 12226093, 17078951, 19413330, 19562805, 9199504, 9565682, 9771888, 12387894, 12435421, 9546672, 9832145]; PRKACA [KEA, PhosphoSite; PMID 11181841, 12226093, 12387894, 12435421, 9199504, 9546672, 9565682, 9771888, 9832145]; PKN1 [KEA; PMID 11181841, 12226093, 12387894, 12435421, 9199504, 9546672, 9565682, 9771888, 9832145]; MAPK1 [PhosphoSite]; CSNK1D [PhosphoSite]; MAPK3 [PhosphoSite]; DYRK1A [PhosphoSite]; CDK1 [PhosphoSite]; LRRK2 [PhosphoSite]; CDK2 [PhosphoSite]
- Phosphorylation at Ser208 by GSK3B [HPRD, KEA; PMID 11311121, 19562805]
- Phosphorylation at Ser210 by GSK3B [PhosphoSite]
- Dephosphorylation at Thr212 by PPP2CB [DEPOD; PMID 10464280, 12435421, 1330687, 16262633, 8982166]; PPP2CA [DEPOD; PMID 10464280, 12435421, 1330687, 16262633, 8982166]; PPP3CA [DEPOD; PMID 15959850, 16262633, 9660947]; PPP3CB [DEPOD; PMID 15959850, 16262633, 9660947]; PPP3CC [DEPOD; PMID 15959850, 16262633, 9660947]; PPP5C [DEPOD; PMID 12435421, 16262633]; PPP1CA [DEPOD; PMID 16262633]; PPP1CB [DEPOD; PMID 16262633]; PPP1CC [DEPOD; PMID 16262633]
- Phosphorylation at Thr212 by GSK3B [KEA, PhosphoSite; PMID 11181841, 11311121, 12387894, 2387894, 9353289, 9546672, 9832145]; CDK5 [KEA, PhosphoSite; PMID 11181841, 11311121, 12387894, 2387894, 9353289, 9546672, 9832145]; PRKACA [KEA; PMID 11181841, 11311121, 12387894, 2387894, 9353289, 9546672, 9832145]; RPS6KA3 [KEA; PMID 11181841, 11311121, 12387894, 2387894, 9353289, 9546672, 9832145]; RPS6KB1 [KEA, PhosphoSite; PMID 16364302]; MAPK1 [PhosphoSite]; MAPK3 [PhosphoSite]; DYRK1A [PhosphoSite]; CDK1 [PhosphoSite]; LRRK2 [PhosphoSite]; DYRK2 [PhosphoSite]; MAPK9 [PhosphoSite]; MAPK13 [PhosphoSite]
- Dephosphorylation at Ser214 by PPP2CB [DEPOD; PMID 10464280, 12435421, 1330687, 16262633, 8982166]; PPP2CA [DEPOD; PMID 10464280, 12435421, 1330687, 16262633, 8982166]; PPP3CA [DEPOD; PMID 15959850, 16262633, 9660947]; PPP3CB [DEPOD; PMID 15959850, 16262633, 9660947]; PPP3CC [DEPOD; PMID 15959850, 16262633, 9660947]; PPP5C [DEPOD; PMID 12435421, 16262633]; PPP1CA [DEPOD; PMID 16262633]; PPP1CB [DEPOD; PMID 16262633]; PPP1CC [DEPOD; PMID 16262633]
- Phosphorylation at Ser214 by PRKACA [HPRD, KEA, PhosphoSite, REACH; PMID 11104762, 12387894, 12435421, 9546672, 9832145, 9614189, 26840030]; CDK5 [HPRD, KEA, PhosphoSite; PMID 11104762, 12387894, 12435421, 9546672, 9832145, 9614189]; PKN1 [HPRD, KEA, PhosphoSite; PMID 11104762, 12387894, 12435421, 9546672, 9832145, 9614189]; GSK3B [PhosphoSite, Sparser; PMID 23036273, 9716264]; SGK1 [PhosphoSite, REACH, RLIMS-P, SIGNOR, Sparser, dbPTM; PMID 15650334, 16982696]; PRKAA1 [PhosphoSite, SIGNOR; PMID 10090741, 21204788]; PRKAG2 [SIGNOR; PMID 21204788]; PRKAG1 [SIGNOR; PMID 21204788]; PRKAG3 [SIGNOR; PMID 21204788]; PRKAB1 [SIGNOR; PMID 21204788]; PRKAB2 [SIGNOR; PMID 21204788]; PRKAA2 [SIGNOR; PMID 21204788]; RPS6KB1 [HPRD, KEA, PhosphoSite; PMID 16364302]; SRPK2 [PhosphoSite, REACH; PMID 28826672]; TBK1 [PhosphoSite]
- Phosphorylation at Thr217 by GSK3B [KEA, PhosphoSite; PMID 11181841, 12387894, 17078951, 2387894, 7566346, 9199504, 9771888, 9832145]; CDK5 [KEA, PhosphoSite; PMID 11181841, 12387894, 2387894, 7566346, 9832145]; MAPK1 [PhosphoSite]; MAPK3 [PhosphoSite]; DYRK1A [PhosphoSite]; MAPK9 [PhosphoSite]; MAPK13 [PhosphoSite]
- Phosphorylation at Ser227 by PHKG1 [KEA; PMID 8999860]; PHKG2 [KEA; PMID 8999860]
- Phosphorylation at Ser231 by MAPK12 [HPRD, KEA; PMID 11104762, 9199504]; PKN1 [HPRD, KEA; PMID 11104762, 9199504]
- Phosphorylation at Thr231 by GSK3B [HPRD, KEA, PhosphoSite; PMID 12387894, 17078951, 17287340, 19651622, 20068231, 7566346, 9199504, 9353289, 9565682, 9735171, 9771888, 9832145]; CDK5 [HPRD, KEA, PhosphoSite; PMID 12387894, 17078951, 17287340, 19651622, 20068231, 7566346, 9199504, 9353289, 9565682, 9735171, 9771888, 9832145]; MAPK12 [HPRD, KEA; PMID 12387894, 17078951, 17287340, 19651622, 20068231, 7566346, 9199504, 9353289, 9565682, 9735171, 9771888, 9832145]; PRKACA [KEA, PhosphoSite; PMID 12387894, 7566346, 9199504, 9353289, 9565682, 9735171, 9771888, 9832145]; PRKAG2 [PhosphoSite, SIGNOR; PMID 21204788]; PRKAG1 [PhosphoSite, SIGNOR; PMID 21204788]; PRKAG3 [PhosphoSite, SIGNOR; PMID 21204788]; PRKAA1 [PhosphoSite, SIGNOR; PMID 21204788]; PRKAB1 [PhosphoSite, SIGNOR; PMID 21204788]; PRKAB2 [PhosphoSite, SIGNOR; PMID 21204788]; PRKAA2 [PhosphoSite, SIGNOR; PMID 21204788]; MARK4 [SIGNOR; PMID 21204788]; MARK1 [PhosphoSite]; MAPK1 [PhosphoSite]; MAPK3 [PhosphoSite]; GSK3A [PhosphoSite]; DYRK1A [PhosphoSite]; CDK1 [PhosphoSite]; LRRK2 [PhosphoSite]; CDK2 [PhosphoSite]; MAPK9 [PhosphoSite]; MAPK8 [PhosphoSite]
- Phosphorylation at Ser232 by MAPK12 [HPRD; PMID 11104762, 9199504]; PKN1 [HPRD; PMID 11104762, 9199504]
- Dephosphorylation at Ser235 by PPP2CB [DEPOD; PMID 10464280, 12435421, 1330687, 16262633, 8982166]; PPP2CA [DEPOD; PMID 10464280, 12435421, 1330687, 16262633, 8982166]; PPP3CA [DEPOD; PMID 15959850, 16262633, 9660947]; PPP3CB [DEPOD; PMID 15959850, 16262633, 9660947]; PPP3CC [DEPOD; PMID 15959850, 16262633, 9660947]; PPP5C [DEPOD; PMID 12435421, 16262633]; APOE [HPRD; PMID 9512010]; PPP1CA [DEPOD; PMID 16262633]; PPP1CB [DEPOD; PMID 16262633]; PPP1CC [DEPOD; PMID 16262633]
- Phosphorylation at Ser235 by CDK5 [HPRD, KEA, PhosphoSite, SIGNOR, Sparser; PMID 12387894, 17287340, 19651622, 20068231, 7566346, 9565682, 9771888, 9832145, 21215781, 27641626]; CDK5R1 [HPRD, KEA, PhosphoSite, SIGNOR, Sparser; PMID 12387894, 17287340, 19651622, 20068231, 7566346, 9565682, 9771888, 9832145, 21215781, 27641626]; MARK1 [HPRD, KEA; PMID 7706316, 7931292]; GSK3A [HPRD, KEA, PhosphoSite; PMID 7706316, 7931292]; GSK3B [PhosphoSite]; MAPK1 [PhosphoSite]; PRKACA [PhosphoSite]; MAPK3 [PhosphoSite]; CDK1 [PhosphoSite]
- Phosphorylation at Ser237 by PHKG1 [HPRD, KEA; PMID 19651622, 20068231, 8999860]; PHKG2 [KEA; PMID 8999860]
- Phosphorylation at Thr245 by PRKACA [PhosphoSite]
- Phosphorylation at Ser247 by MARK1 [KEA; PMID 7706316, 8999860]; PHKG1 [KEA; PMID 7706316, 8999860]; PHKG2 [KEA; PMID 7706316, 8999860]
- Phosphorylation at Ser258 by GSK3B [KEA; PMID 11104762, 12714590]; PKN1 [HPRD, KEA, PhosphoSite; PMID 11104762, 12714590]; PRKCE [PhosphoSite]; PRKCI [PhosphoSite]; PRKCB [PhosphoSite]; PRKCA [PhosphoSite]; PRKCG [PhosphoSite]; PRKCZ [PhosphoSite]
- Dephosphorylation at Ser262 by PPP2CB [DEPOD; PMID 10464280, 12435421, 1330687, 16262633, 8982166]; PPP2CA [DEPOD; PMID 10464280, 12435421, 1330687, 16262633, 8982166]; PPP3CA [DEPOD; PMID 15959850, 16262633, 9660947]; PPP3CB [DEPOD; PMID 15959850, 16262633, 9660947]; PPP3CC [DEPOD; PMID 15959850, 16262633, 9660947]; PPP5C [DEPOD; PMID 12435421, 16262633]; PPP1CA [DEPOD; PMID 16262633]; PPP1CB [DEPOD; PMID 16262633]; PPP1CC [DEPOD; PMID 16262633]
- Phosphorylation at Ser262 by GSK3B [KEA, PhosphoSite; PMID 10090741, 12387894, 7706316, 8999860, 9735171, 9771888, 9832145]; MARK1 [KEA, PhosphoSite; PMID 10090741, 12387894, 7706316, 8999860, 9735171, 9771888, 9832145]; CAMK2A [KEA, PhosphoSite; PMID 10090741, 12387894, 7706316, 8999860, 9735171, 9771888, 9832145]; PHKG1 [KEA; PMID 10090741, 12387894, 7706316, 8999860, 9735171, 9771888, 9832145]; PRKACA [KEA, PhosphoSite; PMID 10090741, 12387894, 7706316, 8999860, 9735171, 9771888, 9832145]; PHKG2 [KEA; PMID 10090741, 12387894, 7706316, 8999860, 9735171, 9771888, 9832145]; PRKCD [KEA; PMID 10090741, 12387894, 7706316, 8999860, 9735171, 9771888, 9832145]; MAPK12 [HPRD, KEA; PMID 11104762, 9199504]; PKN1 [HPRD, KEA; PMID 11104762, 9199504]; PRKAG2 [PhosphoSite, SIGNOR; PMID 21204788]; PRKAG1 [PhosphoSite, SIGNOR; PMID 21204788]; PRKAG3 [PhosphoSite, SIGNOR; PMID 21204788]; PRKAA1 [PhosphoSite, SIGNOR; PMID 21204788]; PRKAB1 [PhosphoSite, SIGNOR; PMID 21204788]; PRKAB2 [PhosphoSite, SIGNOR; PMID 21204788]; PRKAA2 [PhosphoSite, SIGNOR; PMID 21204788]; MARK4 [SIGNOR; PMID 21204788]; RPS6KB1 [KEA, PhosphoSite; PMID 16364302]; CDK5 [PhosphoSite]; MARK2 [PhosphoSite]; NUAK1 [PhosphoSite]; GSK3A [PhosphoSite]; CHEK2 [PhosphoSite]; CHEK1 [PhosphoSite]; EIF2AK2 [PhosphoSite]
- Phosphorylation at Ser263 by PHKG1 [KEA; PMID 11104762, 8999860]; PKN1 [HPRD, KEA; PMID 11104762, 8999860]; PHKG2 [KEA; PMID 11104762, 8999860]
- Phosphorylation at Thr263 by LRRK2 [PhosphoSite]
- Phosphorylation at Ser266 by MARK1 [KEA; PMID 7706316, 7931292]; GSK3A [KEA; PMID 7706316, 7931292]
- Phosphorylation at Ser267 by MARK1 [KEA; PMID 10737616, 12387894, 12435421, 7706316, 9771888, 9832145]; CAMK2A [KEA; PMID 10737616, 12387894, 12435421, 7706316, 9771888, 9832145]; PRKACA [KEA, PhosphoSite; PMID 10737616, 12387894, 12435421, 7706316, 9771888, 9832145]; PRKCD [KEA; PMID 10737616, 12387894, 12435421, 7706316, 9771888, 9832145]; PRKAA1 [SIGNOR; PMID 10090741]; MARK2 [SIGNOR; PMID 10090741]; MAPK3 [SIGNOR; PMID 10090741]

Intercellular roles and location: extracellular, intracellular, ligand, plasma membrane, secreted
SIGNOR pathways: Alzheimer; P38 Signaling
NetPath pathways: Brain-derived neurotrophic factor (BDNF); Interleukin-6 (IL-6); Leptin

Target: MAPT (part 1 of 2)
Identifier: P10636
Protein name: Microtubule-associated protein tau